# S-Formylglutathione
KEGG compound C01031

## Properties
  Formula: C11H17N3O7S
  Exact mass: 335.0787
  Mol weight: 335.34

## Reactions
  S-Formylglutathione + H2O <=> Formate + Glutathione (R00527, EC 3.1.2.12)
  S-(Hydroxymethyl)glutathione + NAD+ <=> S-Formylglutathione + NADH + H+ (R06983, EC 1.1.1.284)
  S-(Hydroxymethyl)glutathione + NADP+ <=> S-Formylglutathione + NADPH + H+ (R07140, EC 1.1.1.284)

## Pathways
  Methane metabolism (map00680)
  Metabolic pathways (map01100)
  Microbial metabolism in diverse environments (map01120)

## Cross-references
  CAS: 50409-81-9
  PubChem: 4274
  ChEBI: 16225
  J-GLOBAL: J1.171.612A
